HTH-type transcriptional repressor PurR (purR, b1658, UniProt P0ACP7)

Organism: Escherichia coli K-12 MG1655
General function: transcription, DNA-templated
Specific function: Is the main repressor of the genes involved in the de novo synthesis of purine nucleotides, regulating purB, purC, purEK, purF, purHD, purL, purMN and guaBA expression. In addition, it participates in the regulation or coregulation of genes involved in de novo pyrimidine nucleotide biosynthesis, salvage and uptake (pyrC, pyrD, carAB and codBA), and of several genes encoding enzymes necessary for nucleotide and polyamine biosynthesis (prsA, glyA, gcvTHP, speA, glnB). Binds to a 16-bp palindromic sequence located within the promoter region of pur regulon genes. The consensus binding sequence is 5'-ACGCAAACGTTTTCNT-3'. PurR is allosterically activated to bind its cognate DNA by binding the purine corepressors, hypoxanthine or guanine, thereby effecting transcription repression.

Gene Ontology:
Function: DNA binding; negative regulation of transcription, DNA-templated; purine nucleotide biosynthetic process; sequence-specific DNA binding transcription factor activity; transcription, DNA-templated